Possible Homo sapiens genes, matched automatically to the figure's text: DDX23, TLR3, DDX21, DHX36, TBK1, IRF3, TLR4, TRAF3, DDX1, TLR1, TLR6, MYD88, TLR2, TLR8, DHX9, TLR7, TRAF6, IRF7, TLR9, DDX24

Caption: DExD/H-box helicases regulate the TLR signaling pathway. TLRs located at the plasma membrane and endosomes recognize nucleic acids like dsRNA, ssRNA, and DNA to transduce signals through MyD88 and TRIF and then drive the activation of NF-κΒ to induce IFN-I production. DExD/H-box helicases play regulatory roles in the TLR-mediated signaling pathways. The green/T-shaped arrow indicates the interaction between DExD/H-box helicases and adaptors and promotes/inhibits signaling. MyD88, Myeloid differentiation primary response protein 88; TRIF, TIR-domain-containing adaptor protein inducing IFN-β; TRAF, TNF-receptor-associated factor; IKK, IκB kinase; NEMO, IKKγ, an IKK regulatory subunit; TRAM, TRIF-related adaptor molecule; IκBα, nuclear factor-kappa B inhibitor alpha; P, phosphate; ISRE, IFN-stimulated response element
Paper: DExD/H-box helicases: multifunctional regulators in antiviral innate immunity. Chenhe Su, et al. Cell Mol Life Sci. 2022;79(1):2. PMC8671602, F1
Pathway figure: DExD/H-box helicases: multifunctional regulators in antiviral innate immunity
